Defective CFTR causes cystic fibrosis

Organism: Homo sapiens
Source: Reactome R-HSA-5678895

Cystic fibrosis transmembrane conductance regulator (CFTR) is a low conductance chloride-selective channel that mediates the transport of chloride ions in human airway epithelial cells. Chloride ions plays a key role in maintaining homoeostasis of epithelial secretions in the lungs. Defects in CFTR can cause cystic fibrosis (CF; MIM:602421), a common generalised disorder in Caucasians affecting the exocrine glands. CF results in an ionic imbalance that impairs clearance of secretions, not only in the lung, but also in the pancreas, gastrointestinal tract and liver. Wide-ranging manifestations of the disease include chronic lung disease, exocrine pancreatic insufficiency, blockage of the terminal ileum, male infertility and salty sweat. The median survival of CF patients in North America and Western Europe is around 40 years (Davis 2006, Radlovic 2012).
References, PMID: 16126935, 22650116, 2570460, 21652558

Part of: ABC transporter disorders

Steps, following the curated links (steps without a link are placed after those that make their inputs):

1. CFTR F508del binds components of the ERAD machinery for ubiquitination and degradation
Equation: CFTR F508del + ERAD complex → CFTR F508del:ERAD complex
Compartment: endoplasmic reticulum membrane
Deletion of phenylalanine 508 in CFTR is the most prevalent mutation causing cystic fibrosis (Riordan et al, 1989; Kerem et al, 1989). F508 deletion causes destabilization and subsequent targeting for co-translational degradation by the ER-associated degradation machinery (ERAD). Like misfolded WT CFTR protein, F508del is ubiquitinated by ERAD-associated E3 ligases including RNF5 and RNF 185, targeting it for VCP-mediated retrotranslocation and 26S proteasomal degradation (Meachem et al, 2001; Rosser et al, 2008; Younger et al, 2004; Younger et al, 2006; El Khouri et al, 2013; reviewed in Pranke and Sermet-Gaudelus, 2014).
Where:
  CFTR F508del: with Deletion of residues 508 to 508
  ERAD complex = complex of VCP hexamer, SEL1L, RNF5,RNF185, ERLIN1:ERLIN2, OS9/ERLEC1, DERL oligomer
  VCP hexamer = complex of 6 VCP
  RNF5,RNF185 = any of RNF185, RNF5
  ERLIN1:ERLIN2 = complex of ERLIN2, ERLIN1
  OS9/ERLEC1 = any of ERLEC1, OS9
  DERL oligomer = complex of 3 DERLs
  DERLs = any of DERL1, DERL2, DERL3
  CFTR F508del:ERAD complex = complex of CFTR F508del, ERAD complex
References, PMID: 24685677, 24019521, 2570460, 11146634, 15611333, 2475911, 16901789, 18716059
Next: step 2

2. RNF5 and RNF185 ubiquitinate CFTR F508del
Equation: CFTR F508del:ERAD complex [endoplasmic reticulum membrane] + ubiquitin [cytosol] → ub-CFTR F508del:ERAD complex [endoplasmic reticulum membrane]
Enzyme or catalyst: CFTR F508del:ERAD complex [endoplasmic reticulum membrane], ubiquitin protein ligase activity (EC 2.3.2.-)
RNF5 and RNF185 ubiquitinate CFTR F508del as part of the retrotranslocon that targets the receptor for degradation through the ERAD pathway. Both depletion of the E3 ligases by siRNA and expression of a catalytically inactive form of the enzyme strongly inhibits CFTR degradation (El Khouri et al, 2013; Younger et al, 2006).
Where:
  ubiquitin = any of RPS27A(1-76), UBA52(1-76), UBB(1-76), UBB(77-152), UBB(153-228), UBC(1-76), UBC(77-152), UBC(153-228), UBC(229-304), UBC(305-380), UBC(381-456), UBC(457-532), UBC(533-608), UBC(609-684)
  ub-CFTR F508del:ERAD complex = complex of ub-CFTR F508del, ERAD complex, ubiquitin
  ub-CFTR F508del: with Deletion of residues 508 to 508, ubiquitinylated lysine
References, PMID: 24019521, 16901789
Next: step 3

3. VCP-catalyzed ATP hydrolysis promotes the translocation of CFTR F508del into the cytosol
Equation: ub-CFTR F508del:ERAD complex [endoplasmic reticulum membrane] + 6 H2O [cytosol] + 6 ATP [cytosol] → 6 ADP [cytosol] + 6 Pi [cytosol] + ub-CFTR F508del [cytosol] + ERAD complex [endoplasmic reticulum membrane]
Retrotranslocation of the misfolded CFTR F508del likely depends on the ERAD ATPase VCP (reviewed in Vembar and Brodsky, 2008; Pranke and Sermet-Gaudelus, 2014).
Where:
  ub-CFTR F508del (as a complex) = complex of ub-CFTR F508del, ubiquitin
References, PMID: 24685677, 19002207
Next: step 4

4. CFTR F508del is degraded by the 26S proteasome
Equation: ub-CFTR F508del → ubiquitin
Compartment: cytosol
Enzyme or catalyst: 26S proteasome, endopeptidase activity
After VCP-mediated translocation to the cytosol, misfolded CFTR F508del is degraded by the 26S proteasome (El Khouri et al, 2013).
Where:
  26S proteasome = complex of 20S CP, 19S regulatory particle
  20S CP = complex of 2 20S CP inner ring, 2 20S CP outer ring
  20S CP inner ring = complex of PSMB3, PSMB7, PSMB5, PSMB6, PSMB4, PSMB2, PSMB1
  20S CP outer ring = complex of PSMA6, PSMA3, PSMA7, PSMA1, PSMA5, PSMA2, PSMA4
  19S regulatory particle = complex of 19S RP lid, 19S RP base
  19S RP lid = complex of PSMD8, LP2
  LP2 = complex of 19S RP Lid Module 1, 19S RP LP3
  19S RP Lid Module 1 = complex of PSMD11, RPN8:RPN5:RPN9:RPN11
  RPN8:RPN5:RPN9:RPN11 = complex of PSMD14, PSMD7, PSMD12, PSMD13
  19S RP LP3 = complex of PSMD6, PSMD3, SEM1
  19S RP base = complex of ADRM1, PSMD1, RPT5:RPT4, PSMC2:PSMC1:PSMD2, RPT3:RPT6
  RPT5:RPT4 = complex of PSMC6, PSMC3
  PSMC2:PSMC1:PSMD2 = complex of RPT1:RPT2, PSMD2
  RPT1:RPT2 = complex of PSMC1, PSMC2
  RPT3:RPT6 = complex of PSMC5, PSMC4
References, PMID: 24019521

5. Ivacaftor binds CFTR G551D
Equation: VX-770 [extracellular region] + CFTR G551D [plasma membrane] → Ivacaftor:CFTR G551D [plasma membrane]
Defects in cystic fibrosis transmembrane conductance regulator (CFTR) can cause cystic fibrosis (CF; MIM:602421), a common generalised disorder in Caucasians affecting the exocrine glands. CF results in an ionic imbalance that impairs clearance of secretions, not only in the lung, but also in the pancreas, gastrointestinal tract and liver. Wide-ranging manifestations of the disease include chronic lung disease, exocrine pancreatic insufficiency, blockage of the terminal ileum, male infertility and salty sweat. The class 3 mutations of CFTR such as G551D strongly decrease the time spent by CFTR in the open state (a gating defect). Results from 2-phase clinical trials using VX-770 (aka Ivacaftor), a CFTR potentiator, showed an increased CFTR channel open probability in G551D patients. Ivacaftor use showed improvements in CFTR and lung function of patients with at least one G551D allele (Accurso et al. 2010, Ramsey et al. 2011, Kapoor et al. 2014). In 2012, the FDA approved Ivacaftor (under the trade name Kalydeco) for use in cystic fibrosis patients with the G551D mutation (Ledford 2012).
Where:
  VX-770 = ivacaftor [Guide to Pharmacology:4342]
  Ivacaftor:CFTR G551D = complex of VX-770, CFTR G551D
References, PMID: 22318583, 25584290, 22047557, 21083385

6. Ivacaftor:CFTR G551D transports Cl- from cytosol to extracellular region
Equation: Cl- [cytosol] + H2O [cytosol] + ATP [cytosol] → ADP [cytosol] + Cl- [extracellular region] + Pi [cytosol]
Enzyme or catalyst: Ivacaftor:CFTR G551D [plasma membrane], chloride transmembrane transporter activity
Cystic fibrosis transmembrane conductance regulator (CFTR) is a low conductance chloride-selective channel that mediates the transport of chloride ions in human airway epithelial cells which plays a key role in maintaining homoeostasis of epithelial secretions in the lungs. Defects in CFTR can cause cystic fibrosis (CF; MIM:602421), a common generalised disorder in Caucasians affecting the exocrine glands. CF results in an ionic imbalance that impairs clearance of secretions, not only in the lung, but also in the pancreas, gastrointestinal tract and liver. Wide-ranging manifestations of the disease include chronic lung disease, exocrine pancreatic insufficiency, blockage of the terminal ileum, male infertility and salty sweat.
The class 3 mutations of CFTR such as G551D strongly decrease the time spent by CFTR in the open state (a gating defect). Results from 2-phase clinical trials using VX-770 (aka Ivacaftor), a CFTR potentiator, showed an increased CFTR channel open probability in G551D patients. Ivacaftor use showed improvements in CFTR and lung function of patients with at least one G551D allele (Accurso et al. 2010, Ramsey et al. 2011, Kapoor et al. 2014). In 2012, the FDA approved Ivacaftor (under the trade name Kalydeco) for use in cystic fibrosis patients with the G551D mutation (Ledford 2012).
References, PMID: 22318583, 25584290, 22047557, 21083385

7. Defective CFTR does not transport Cl- from cytosol to extracellular region
Failed reaction: it does not take place, and no products form. Normal inputs: Cl- + H2O + ATP
Compartment: cytosol
Defective catalyst: CFTR mutants [plasma membrane], lacking its normal chloride transmembrane transporter activity
Cystic fibrosis transmembrane conductance regulator (CFTR) is a low conductance chloride-selective channel that mediates the transport of chloride ions in human airway epithelial cells. Chloride ions plays a key role in maintaining homoeostasis of epithelial secretions in the lungs. Defects in CFTR can cause cystic fibrosis (CF; MIM:602421), a common generalised disorder in Caucasians affecting the exocrine glands. CF results in an ionic imbalance that impairs clearance of secretions, not only in the lung, but also in the pancreas, gastrointestinal tract and liver. Wide-ranging manifestations of the disease include chronic lung disease, exocrine pancreatic insufficiency, blockage of the terminal ileum, male infertility and salty sweat.
The most common mutation that causes CF is F508del (Kerem et al. 1989). Although more than 1,500 mutations of CFTR have been identified, only four mutations besides F508del reach a frequency of 1% to 3%: G551D, W1282X, G542X, and N1303K (Rogan et al. 2011, Cutting et al. 1990, Vidaud et al. 1990, Kerem et al. 1990, Cuppens et al. 1990, Osborne et al. 1991).
Where:
  CFTR mutants = any of CFTR F508del, CFTR G542*, CFTR G551D, CFTR N1303K, CFTR W1282*
References, PMID: 2135388, 2570460, 2210768, 21652558, 1998343, 2236053, 1695717

8. CFTR F508del binds CFTR correctors
Equation: CFTR correctors [cytosol] + CFTR F508del [endoplasmic reticulum membrane] → CFTR F508del:CFTR correctors [endoplasmic reticulum membrane]
Cystic fibrosis (CF) is caused by mutations in the cystic fibrosis transmembrane conductance regulator (CFTR) gene. CFTR is a chloride channel in the apical membrane of epithelial cells where it functions to maintain salt and fluid homeostasis. CF is the most common autosomal recessive disease in Caucasian populations. It is a life-limiting condition, with respiratory failure secondary to end-stage lung disease as the main cause of mortality. The majority of disease-causing mutations lead to misfolding of CFTR, including the deletion of phenylalanine at position 508, F508del, occurring in around 90% of patient alleles. Misfolding results in a defective channel where the mutant protein is either released to the cell surface, where it displays dysfunctionality, or is retained in the ER and translocated into the cytosol for degradation by the proteasome.
CFTR correctors have been developed that rescue misfolded mutant CFTRs from the ER that can then translocate to the cell surface to allow any mutant to gain functionality (Mijnders et al. 2017). Small molecule CFTR correctors such as the approved drugs elexacaftor, lumacaftor and tezacaftor and the next-generation corrector bamocaftor have the potential to improve up to 90% of CF patients with the F508del mutation when combined with a CFTR potentiator such as ivacaftor (Keating et al. 2018, Davies et al. 2018, Heijerman et al. 2019).
Where:
  CFTR correctors = any of elexacaftor, lumacaftor, tezacaftor, bamocaftor
  elexacaftor = elexacaftor [Guide to Pharmacology:10552]
  lumacaftor = lumacaftor [Guide to Pharmacology:7481]
  tezacaftor = tezacaftor [Guide to Pharmacology:10199]
  bamocaftor = bamocaftor [Guide to Pharmacology:10553]
  CFTR F508del:CFTR correctors = complex of CFTR correctors, CFTR F508del
References, PMID: 30334693, 31679946, 30334692, 29055231

Members (48): ADRM1, CFTR, DERL1, DERL2, DERL3, ERLEC1, ERLIN1, ERLIN2, OS9, PSMA1, PSMA2, PSMA3, PSMA4, PSMA5, PSMA6, PSMA7, PSMB1, PSMB2, PSMB3, PSMB4, PSMB5, PSMB6, PSMB7, PSMC1, PSMC2, PSMC3, PSMC4, PSMC5, PSMC6, PSMD1, PSMD11, PSMD12, PSMD13, PSMD14, PSMD2, PSMD3, PSMD6, PSMD7, PSMD8, RNF185, RNF5, RPS27A, SEL1L, SEM1, UBA52, UBB, UBC, VCP